trimethylamine dehydrogenase (EC 1.5.8.2): catalytic mechanism

Trimethylamine dehydrogenase (TMADH) is an iron-sulfur flavoprotein that catalyses the oxidative demethylation of trimethylamine to form dimethylamine and formaldehyde. It contains a unique flavin, in the form of a 6-S-cysteinyl FMN, which is bent by approximately 25 degrees along the N5-N10 axis of the flavin isoalloxazine ring.
Reference protein: Trimethylamine dehydrogenase, tmd (P16099) of Methylophilus methylotrophus (Bacterium W3A1)
Reaction: water (CHEBI:15377) + FAD(3-) (CHEBI:57692) + trimethylammonium (CHEBI:58389) + hydron (CHEBI:15378) => formaldehyde (CHEBI:16842) + dimethylaminium (CHEBI:58040) + FADH2(2-) (CHEBI:58307)

Mechanism proposal 1 (rating 3 of 3): Trimethylamine initiates a nucleophilic attack on the FMN, which results in the elimination of the product imine and two electron reduction of the FMN cofactor. We have shown the process in two steps for clarity, but it is likely that this process occurs in a concerted manner. FMN is then oxidised through two single electron transfers (via an iron-sulfur cluster) to the FAD of the electron transfer flavoprotein reactant.
Step 1. The nitrogen of trimethylamine initiates a nucleophilic attack on the FMN.
Step 2. It is likely that this step occurs in a concerted manner with step 1. The carbanion formed collapses, resulting in the two electron oxidation of the flavin cofactor and the immine product.
Step 3. The first single electron transfer from FMN to ETF, which passes through a single iron-sulfur cluster.
Step 4. The second single electron transfer from FMN to ETF, which passes through a single iron-sulfur cluster. The transfer is facilitated by the abstraction of a proton from the FMN by water.
Step 5. The product of the enzyme undergoes spontaneous hydrolysis outside of the active site to produce formaldehyde and dimethylamine (first step).
Step 6. The product of the enzyme undergoes spontaneous hydrolysis outside of the active site to produce formaldehyde and dimethylamine (second step).
Chemical components: bimolecular nucleophilic addition, enzyme-substrate complex formation, native state of cofactor regenerated, intermediate terminated, overall product formed, native state of enzyme regenerated, enzyme-substrate complex cleavage, aromatic bimolecular nucleophilic addition, unimolecular elimination by the conjugate base, electron transfer, radical formation, cofactor used, overall reactant used, intermediate formation, reaction occurs outside the enzyme, proton transfer, intramolecular elimination, radical termination
References: A new conceptual framework for enzyme catalysis. Hydrogen tunnelling coupled to enzyme dynamics in flavoprotein and quinoprotein enzymes. (PMID:12084049); Deuterium Isotope Effects during Carbon–Hydrogen Bond Cleavage by Trimethylamine Dehydrogenase (PMID:11304539); The Reaction of Trimethylamine Dehydrogenase with Trimethylamine (PMID:10224069); Probing the Dynamic Interface between Trimethylamine Dehydrogenase (TMADH) and Electron Transferring Flavoprotein (ETF) in the TMADH−2ETF Complex: Role of the Arg-α237 (ETF) and Tyr-442 (TMADH) Residue Pair†,‡ (PMID:18407658)

Catalytic residues:
- Cys31 (Cys30 in PDB 2tmd chain A, CATH 3.20.20.70): activator, alter redox potential, covalently attached
- Tyr170 (Tyr169 in PDB 2tmd chain A, CATH 3.20.20.70): activator, alter redox potential, electrostatic stabiliser, hydrogen bond donor
- His173 (His172 in PDB 2tmd chain A, CATH 3.20.20.70): activator, electrostatic stabiliser, hydrogen bond acceptor, hydrogen bond donor
- Asp268 (Asp267 in PDB 2tmd chain A, CATH 3.20.20.70): electrostatic stabiliser
